Curated chemical-gene interactions, Comparative Toxicogenomics Database
Organism: Cavia

The compound results in increased activity of:
- P2RY4 (PMID 18436624)

Effects on cell and tissue processes:
- the compound results in increased vasoconstriction, in Basilar Artery (PMID 1436655)
- atrinositol inhibits the reaction [the compound results in increased vasoconstriction], in Basilar Artery (PMID 1436655)

Compound: Adenosine Triphosphate (MeSH D000255)
